Relations of Homo sapiens MIR509-2 in Comparative Toxicogenomics Database, through Pathway Commons

MIR509-2 is affected by sodium arsenite [PMID 34032870].